ZMYND8 (zinc finger MYND-type containing 8)
Homo sapiens, CollecTRI2

Regulator class: transcription cofactor
Content: signed links from curated resources and from text mining of abstracts (ExTRI2); counts in brackets are statements of an increase or a decrease

Activated targets (9):
- NAV2 (neuron navigator 2): SIGNOR (2 up, 0 down); PMID 21620140
- CDH1 (cadherin 1): ExTRI2; PMID 28432260
- FOXM1 (forkhead box M1): ExTRI2; PMID 33593912
- BLNK (B cell linker): ExTRI2; PMID 34487730
- IRF8 (interferon regulatory factor 8): ExTRI2; PMID 34358447, 34478652
- ADORA1 (adenosine A1 receptor): SIGNOR (2 up, 0 down); PMID 21620140
- IGHD (immunoglobulin heavy constant delta): ExTRI2; PMID 30293785
- HK2 (hexokinase 2): ExTRI2; PMID 33517164
- CLDN1 (claudin 1): ExTRI2; PMID 28432260

Repressed targets (11):
- EGFR (epidermal growth factor receptor): SIGNOR (0 up, 3 down); PMID 27477906
- VEGFA (vascular endothelial growth factor A): ExTRI2, SIGNOR (1 up, 3 down); PMID 27477906, 26866834
- MMP1 (matrix metallopeptidase 1): SIGNOR (0 up, 3 down); PMID 27477906
- IFNB1 (interferon beta 1): ExTRI2; PMID 33148660
- MAPT (microtubule associated protein tau): ExTRI2 (1 up, 2 down); PMID 36064715
- CIITA (class II major histocompatibility complex transactivator): ExTRI2; PMID 32832624
- CD44 (CD44 molecule (IN blood group)): SIGNOR (0 up, 3 down); PMID 27477906
- KDM5D (lysine demethylase 5D): ExTRI2; PMID 27477906
- MID1 (midline 1): ExTRI2; PMID 38223166
- MMP3 (matrix metallopeptidase 3): SIGNOR (0 up, 3 down); PMID 27477906
- SNAI2 (snail family transcriptional repressor 2): SIGNOR (0 up, 3 down); PMID 27477906

Targets with no sign in the literature, given a positive sign by the database's default rules (1):
- MYC (MYC proto-oncogene, bHLH transcription factor): ExTRI2; PMID 34358447
